Type: small molecule
Organism: Homo sapiens

Curated causal relations that act on it:
- NADH-ubiquinone oxidoreductase-Mitochondrial respiratory chain complex I (complex: NDUFS8, NDUFAB1, NDUFA1, NDUFS4, NDUFB5, NDUFB3, NDUFC1, NDUFA2, NDUFS5, NDUFS7, NDUFS2, NDUFS6, NDUFB1, NDUFS3, NDUFB6, NDUFA3, NDUFB4, NDUFB8, NDUFB2, NDUFA7, NDUFC2, NDUFA10, NDUFB10, MT-ND1, MT-ND2, MT-ND3, MT-ND4L, MT-ND4, MT-ND5, MT-ND6, NDUFB7, NDUFV2, NDUFS1, NDUFV1, NDUFA8, NDUFV3, NDUFA6, NDUFA5, NDUFA9, NDUFA11, NDUFB11, NDUFA13, NDUFA12, NDUFB9) up-regulates the quantity of [this small molecule] by chemical modification.
  Evidence (PMID 12231006; Homo sapiens): The energy-transducing NADH: quinone (Q) oxidoreductase (complex I) is the largest and most complicated enzyme complex in the oxidative phosphorylation system. Complex I is a redox pump that uses the redox energy to translocate H(+) (or Na(+)) ions across the membrane, resulting in a significant contribution to energy production. Complex I is located at an entry point of the electron transport chain and initiates electron transfer by oxidizing NADH and the electrons are transferred to a lipid-soluble electron carrier quinone (coenzyme Q) as an electron acceptor.
- Succinate dehydrogenase-Mitochondrial respiratory chain complex II (complex: SDHB, tri-mu-sulfido-mu3-sulfido-triiron, SDHD, SDHC, Fe2S2 iron-sulfur cluster, tetra-mu3-sulfido-tetrairon, SDHA) up-regulates the quantity of [this small molecule] by chemical modification.
  Evidence (PMID 28185716; Homo sapiens): CII (SDH) comprises four subunits (SDHA, SDHB, SDHC, and SDHD) encoded by nuclear DNA (nDNA). In additional to its role in OXPHOS, SDH is a component of the TCA cycle, making a functional link between these two essential processes [2–6]. In the TCA cycle, SDH oxidizes succinate to fumarate [3,7]. As part of OXPHOS, SDH transfers electrons from succinate via its [Fe–S] clusters to ubiquinone (UbQ)
- coenzyme Q10 (small molecule) up-regulates the quantity of [this small molecule] as its precursor.
  Evidence (PMID 12231006; Homo sapiens): The energy-transducing NADH: quinone (Q) oxidoreductase (complex I) is the largest and most complicated enzyme complex in the oxidative phosphorylation system. Complex I is a redox pump that uses the redox energy to translocate H(+) (or Na(+)) ions across the membrane, resulting in a significant contribution to energy production. Complex I is located at an entry point of the electron transport chain and initiates electron transfer by oxidizing NADH and the electrons are transferred to a lipid-soluble electron carrier quinone (coenzyme Q) as an electron acceptor.
- CoQ-cytochrome c reductase-Mitochondrial respiratory chain complex III (complex: UQCRQ, UQCR11, MT-CYB, UQCRH, CYC1, UQCRB, UQCRC2, UQCRC1, UQCRFS1, UQCR10) down-regulates the quantity of [this small molecule] by chemical modification.
  Evidence (PMID 14977419; Homo sapiens): The bc1 complexes are intrinsic membrane proteins that catalyze the oxidation of ubihydroquinone and the reduction of cytochrome c in mitochondrial respiratory chains and bacterial photosynthetic and respiratory chains. The bc1 complex operates through a Q-cycle mechanism that couples electron transfer to generation of the proton gradient that drives ATP synthesis.

Regulated entity: ubiquinol-10
Identifier: CHEBI:64183